Cby2 (MGI:MGI:1915176)
Organism: Mus musculus
Type: Gene Ontology causal activity model

Other statements:
- Cby2 (located in cytoplasmic vesicle) [PMID 12204287]